Rbp3
Organism: Mus musculus
Protein name: Retinol-binding protein 3

Receptors in cell-cell communication lists:
Notch1 (Neurogenic locus notch homolog protein 1): listed by Baccin 2020, Cain 2020, CellTalkDB, LIANA mouse consensus, Skelly 2018; secreted ligand; curators' verdict: not expressed; PMID 11511084